CUL1
Organism: Homo sapiens

Complexes listed under this subunit:
CAND2, CUL1 [PDB; PDB:8vvy]
CUL1, DCUN1D4 [PDB; PDB:5v89]
CUL1 x2, NEDD8 x2 [PDB; PDB:8caf]
PARK2-FBXW7-CUL1: PRKN, CUL1, FBXW7 [SPIKE]
HT_SC_Cluster317: CDC34, CUL1, CUL2, UBE2R2 [Compleat]
UBE2M x2, CUL1 x2, DCUN1D1 x2 [PDB; PDB:3tdz, PDB:3tdu]
CCDC22-COMMD8-CUL1 complex: CCDC22, CUL1, COMMD8 [CORUM; PMID 23563313]
Ubiquitin E3 ligase (CHEK1, CUL1): CHEK1, CUL1 [CORUM, Compleat; PMID 16137618]